Candidate Homo sapiens genes, from OCR of the figure and alias matching: ALK, KRAS, TET2, STAT3, MYC, ELF5, VEZF1, ZEB2, NKX2-1, FOXA2, FOXA1, SOX2, CXCL5, CXCL3, FOXM1

Caption: (1) The EML4-ALK fusion protein produced by ALK rearrangement can activate the JAK-STAT signaling pathway. The activated JAK-STAT signaling plays an important promoting role in the process of AST; (2) TET2 promotes neutrophil lipid transfer through STAT3-mediated CXCL5 expression, thus facilitating the process of AST; (3) In KRAS-mutated lung cancer with LKB1 deficiency, the AMPK-FAO pathway is disrupted by the excessively accumulated ROS. Meanwhile, ROS mediates the shutdown of the Wnt/β-catenin signaling pathway through FOXO3A, disrupting the balance of the TF network,thus promoting the development of AST; (4) The upstream TFs of ASLC form a regulatory network centered around NKX2-1, FOXA2, SOX2 and TP63; (5) In KRAS-driven LUAD, SOX2 promotes the recruitment and infiltration of TANs through CXCL3 and CXCL5; (6) YAP inhibits ASLC with LKB1 deficiency by suppressing DNp63 mediated by ZEB2; (7) Activation of the PI3K/AKT pathway can induce squamous characteristics in an EGFR-mutated LUAD model; (8) The deletion of FOXA1and the overexpression of FOXM1synergistically drive AST (63); (9) The knockout of FOXA1 significantly upregulates the transcription of DNp63 in tumor cells. The protein level of FOXA1 is downregulated in tumors with DNp63 overexpression, while it is upregulated in tumors with DNp63 knockout. TFs, transcription factors; LUSC, lung squamous cell carcinoma; LUAD, lung adenocarcinoma; ASLC, adeno-squamous lung carcinoma; TANs, tumor-associated neutrophils; AST, adeno-squamous transformation
Paper: Unraveling the immune mechanisms and therapeutic targets in lung adenosquamous transformation. Haiyan Xu, et al. Front Immunol. 2025;16(NA). PMC12188374, F1
Pathway figure: (1) The EML4-ALK fusion protein produced by ALK rearrangement can activate the JAK-STAT signaling pathway
